Pathway: L-isoleucine biosynthesis
Organism: Brucella melitensis biotype 1 (strain ATCC 23456 / CCUG 17765 / NCTC 10094 / 16M)

Class: Amino-acid biosynthesis

Sub-pathway: L-isoleucine from 2-oxobutanoate
Step 2 of 4: Ketol-acid reductoisomerase (NADP(+)), gene ilvC (BMEI0624), UniProt Q8YI21, EC 1.1.1.86
  (2R)-2,3-dihydroxy-3-methylbutanoate + NADP(+) = (2S)-2-acetolactate + NADPH + H(+) [RHEA:22068]
  (2R,3R)-2,3-dihydroxy-3-methylpentanoate + NADP(+) = (S)-2-ethyl-2-hydroxy-3-oxobutanoate + NADPH + H(+) [RHEA:13493]
  Cofactors: Mg(2+)
  Evidence for the pathway: by sequence model
Step 3 of 4: Dihydroxy-acid dehydratase, gene ilvD (BMEI1848), UniProt Q8YEN0, EC 4.2.1.9
  (2R)-2,3-dihydroxy-3-methylbutanoate => 3-methyl-2-oxobutanoate + H2O [RHEA:24809]
  (2R,3R)-2,3-dihydroxy-3-methylpentanoate => (S)-3-methyl-2-oxopentanoate + H2O [RHEA:27694]
  Cofactors: [2Fe-2S] cluster, Mg(2+)
  Evidence for the pathway: by sequence model
